Reaction: [hyaluronan](n) + UDP-N-acetyl-alpha-D-glucosamine = N-acetyl-beta-D-glucosaminyl-(1->4)-[hyaluronan](n) + UDP
Not balanced or not checked.

The same reaction in each source database:
- Rhea: [hyaluronan](n) + UDP-N-acetyl-alpha-D-glucosamine = N-acetyl-beta-D-glucosaminyl-(1->4)-[hyaluronan](n) + UDP + H(+)

Names: hyaluronan synthase
EC numbers: 2.4.1.212 (hyaluronan synthase)
Source identifiers: Rhea 20465
MetaNetX MNXR166092
